MNXR193705: GDP-Fuc:beta-D-Gal-1,3-alpha-D-GalNAc-1,3-alpha-GalNAc-diphosphoundecaprenol alpha-1,2-fucosyltransferase

Reaction: GDP (MNXM1103285) + alpha-L-Fuc-(1->2)-beta-D-Gal-(1->3)-alpha-D-GalNAc-(1->3)-alpha-D-GlcNAc-PP-undecaprenol (MNXM1132762) + H(+) (MNXM1) = beta-D-Gal-(1->3)-alpha-D-GalNAc-(1->3)-alpha-D-GlcNAc-PP-Und (MNXM1132533) + GDP-beta-L-fucose (MNXM1364176)
Mass and charge balanced.
Compounds:
- GDP (MNXM1103285; chebi:58189), C10H12N5O11P2, charge -3, SMILES NC1=NC2=C(N=CN2[C@@H]2O[C@H](COP(=O)([O-])OP(=O)([O-])[O-])[C@@H](O)[C@H]2O)C(=O)N1
- alpha-L-Fuc-(1->2)-beta-D-Gal-(1->3)-alpha-D-GalNAc-(1->3)-alpha-D-GlcNAc-PP-undecaprenol (MNXM1132762; metacycM:CPD-24137), C83H136N2O26P2, charge -2, SMILES CC(=O)N[C@H]1[C@@H](O[C@H]2[C@H](O)[C@@H](CO)O[C@H](OP(=O)([O-])OP(=O)([O-])OC/C=C(/C)CC/C=C(/C)CC/C=C(/C)CC/C=C(/C)CC/C=C(/C)CC/C=C(/C)CC/C=C(/C)CC/C=C(/C)CC/C=C(/C)CC/C=C(/C)CCC=C(C)C)[C@@H]2NC(C)=O)O[C@H](CO)[C@H](O)[C@@H]1O[C@@H]1O[C@H](CO)[C@H](O)[C@H](O)[C@H]1O[C@@H]1O[C@@H](C)[C@@H](O)[C@@H](O)[C@@H]1O
- H(+) (MNXM1; mnx:PROTON), H, charge 1, SMILES [H+]
- beta-D-Gal-(1->3)-alpha-D-GalNAc-(1->3)-alpha-D-GlcNAc-PP-Und (MNXM1132533; metacycM:CPD-23793), C77H126N2O22P2, charge -2, SMILES CC(=O)N[C@H]1[C@@H](O[C@H]2[C@H](O)[C@@H](CO)O[C@H](OP(=O)([O-])OP(=O)([O-])OC/C=C(/C)CC/C=C(/C)CC/C=C(/C)CC/C=C(/C)CC/C=C(/C)CC/C=C(/C)CC/C=C(/C)CC/C=C(/C)CC/C=C(/C)CC/C=C(/C)CCC=C(C)C)[C@@H]2NC(C)=O)O[C@H](CO)[C@H](O)[C@@H]1O[C@@H]1O[C@H](CO)[C@H](O)[C@H](O)[C@H]1O
- GDP-beta-L-fucose (MNXM1364176; chebi:57273), C16H23N5O15P2, charge -2, SMILES C[C@@H]1O[C@H](OP(=O)([O-])OP(=O)([O-])OC[C@H]2O[C@@H](N3C=NC4=C3N=C(N)NC4=O)[C@H](O)[C@@H]2O)[C@@H](O)[C@H](O)[C@@H]1O
EC numbers: 2.4.1.308 (GDP-Fuc:beta-D-Gal-1,3-alpha-D-GalNAc-1,3-alpha-GalNAc-diphosphoundecaprenol alpha-1,2-fucosyltransferase)

The same reaction in each source database:
- MetaCyc RXN-22160: GDP-beta-L-fucose + beta-D-Gal-(1->3)-alpha-D-GalNAc-(1->3)-alpha-D-GlcNAc-PP-Und => alpha-L-Fuc-(1->2)-beta-D-Gal-(1->3)-alpha-D-GalNAc-(1->3)-alpha-D-GlcNAc-PP-undecaprenol + GDP + H+
